25,26-dihydroxycholecalciferol
Homo sapiens, Comparative Toxicogenomics Database, MeSH C026032

Effects on cell and tissue processes:
- 25,26-dihydroxycholecalciferol results in decreased cell population proliferation, in Bone and Bones, Cells, Cultured (PMID 3873510)
- 25,26-dihydroxycholecalciferol results in increased cell population proliferation, in Bone and Bones, Cells, Cultured (PMID 3873510)
